Organism: Homo sapiens

Complexes listed under this subunit:
1. [this subunit] x8 [PDB; PDB:9bpj, PDB:9bq5, PDB:9bpi, PDB:9bpk, PDB:6wx6, PDB:2fg8]

Subunit: FTL